Curated chemical-gene interactions, Comparative Toxicogenomics Database (part 1 of 8)
Organism: Mus musculus

The compound results in increased expression of mRNA:
- Abca1, Abcc3, Acaa1b, Acox1, Acsl1, Aldh3a2, Aox1, Birc6, Ces1d, Ces1e, Csad, Dicer1, Hadha, Insr, Me1, Mtus1 (PMID 39519554)
- Acaca, Aldob, Elovl6, Fasn, Khk, Scd1 (PMID 15066988)
- Cyp4a14, Hspa5, Insig1, Insig2, Trib3 (PMID 22698815)
- Acacb, Fgf21, Mttp (PMID 28123933)
- Pklr, SI, Slc2a2 (PMID 17786952)
- Agtr1a, Th (PMID 16843071)
- Myh6 (PMID 18192211)
- Sgk1 (PMID 16284089)
- Slc2a5 (PMID 12031501)
- Slc5a1 (PMID 12937289)
- Srebf1 (PMID 10913129)
- Tnf (PMID 28257781)

The compound results in increased expression of protein:
- Apob, Bax, Fasn, Il6, Nfe2l2, Tnf (PMID 27531227)
- Adgre1, Cyp2e1, Ins1, Irf7, Khk (PMID 26858005)
- Hmox1, Nos2, Parp1, Pnpla2, Ppara (PMID 28257781)
- Ccl2, Crp, Tlr4 (PMID 31672515)
- Hspa5, Scd1 (PMID 22698815)
- Agt (PMID 16843071)
- Gpld1 (PMID 16219662)
- Sirt1 (PMID 18192211)
- Srebf1 (PMID 15066988)

The compound results in decreased expression of protein:
- Adipor2, Cd36, Cyp2e1, Rxra, Slc27a2 (PMID 28257781)
- Apoa1, Bcl2 (PMID 27531227)
- Insig1 (PMID 22698815)

The compound results in decreased expression of mRNA:
- Ccl9, Cxcl1, Gnpnat1, Lyz2 (PMID 39519554)
- Mlxipl (PMID 28123933)

The compound results in increased secretion of protein:
- Adipoq, Tnf (PMID 28257781)
- Fgf21 (PMID 28123933)
- Ins1 (PMID 23533474)

The compound results in increased phosphorylation of protein:
- Eif2ak3, Eif2s1 (PMID 22698815)
- Irs1 (PMID 31672515)

The compound results in increased activity of protein:
- Gpt (PMID 27531227)
- Slc2a5 (PMID 19907007)

The compound results in decreased phosphorylation of protein:
- Acaca (PMID 31672515)

The compound results in increased expression of mRNA alternative form:
- Mlxipl (PMID 28123933)

The compound affects the localization of protein alternative form:
- Srebf1 (PMID 22698815)

The compound affects the localization of protein:
- Xbp1 (PMID 22698815)

Interactions in context:
- Sorbic Acid affects the reaction [the compound affects the expression of A1BG mRNA] (PMID 39519554)
- [lard co-treated with Cholesterol, Dietary co-treated with Dietary Sucrose co-treated with the compound co-treated with Glucose] results in decreased expression of A2M mRNA (PMID 37567420)
- [lard co-treated with Cholesterol, Dietary co-treated with Dietary Sucrose co-treated with the compound co-treated with Glucose co-treated with Herbicides] results in decreased expression of ABCA17 mRNA (PMID 37567420)
- [lard co-treated with Cholesterol, Dietary co-treated with Dietary Sucrose co-treated with the compound co-treated with Glucose] results in increased expression of ABCA17 mRNA (PMID 37567420)
- Sorbic Acid affects the reaction [the compound affects the expression of ABCB1A mRNA] (PMID 39519554)
- [lard co-treated with Cholesterol, Dietary co-treated with Dietary Sucrose co-treated with the compound co-treated with Glucose co-treated with 2,4-Dichlorophenoxyacetic Acid] results in increased expression of ABCB4 mRNA (PMID 37567420)
- [lard co-treated with Cholesterol, Dietary co-treated with Dietary Sucrose co-treated with the compound co-treated with Glucose] results in increased expression of ABCD2 mRNA (PMID 37567420)
- FGF21 gene mutant form inhibits the reaction [the compound results in increased expression of ACACA mRNA] (PMID 28123933)
- Phenylbutyrates inhibits the reaction [the compound results in increased expression of ACACA mRNA] (PMID 22698815)
- SCD1 gene mutant form inhibits the reaction [the compound results in increased expression of ACACA mRNA] (PMID 15066988)
- Triolein inhibits the reaction [SCD1 gene mutant form inhibits the reaction [the compound results in increased expression of ACACA mRNA]] (PMID 15066988)
- Triolein promotes the reaction [the compound results in increased expression of ACACA mRNA] (PMID 15066988)
- FGF21 gene mutant form inhibits the reaction [the compound results in increased expression of ACACB mRNA] (PMID 28123933)
- [lard co-treated with Cholesterol, Dietary co-treated with Dietary Sucrose co-treated with the compound co-treated with Glucose co-treated with 2,4-Dichlorophenoxyacetic Acid] results in increased expression of ACOT1 mRNA (PMID 37567420)
- [lard co-treated with Cholesterol, Dietary co-treated with Dietary Sucrose co-treated with the compound co-treated with Glucose co-treated with Glyphosate] results in increased expression of ACSBG1 mRNA (PMID 37567420)
- [lard co-treated with Cholesterol, Dietary co-treated with Dietary Sucrose co-treated with the compound co-treated with Glucose] results in decreased expression of ACSM3 mRNA (PMID 37567420)
- [lard co-treated with Cholesterol, Dietary co-treated with Dietary Sucrose co-treated with the compound co-treated with Glucose] results in increased expression of ACTA1 mRNA (PMID 37567420)
- [Dietary Fats co-treated with Cholesterol, Dietary co-treated with Dietary Sucrose co-treated with the compound co-treated with Ethanol] results in increased expression of ACTA2 mRNA (PMID 37271273)
- [Dietary Fats co-treated with Cholesterol, Dietary co-treated with Dietary Sucrose co-treated with the compound co-treated with Ethanol] results in increased expression of ACTA2 protein (PMID 37271273)
- [Dietary Fats co-treated with Cholesterol, Dietary co-treated with Dietary Sucrose co-treated with the compound] results in increased expression of ACTA2 mRNA (PMID 37271273)
- [lard co-treated with Cholesterol, Dietary co-treated with Dietary Sucrose co-treated with the compound co-treated with Glucose co-treated with Glyphosate] results in increased expression of ADAM19 mRNA (PMID 37567420)
- [lard co-treated with Cholesterol, Dietary co-treated with Dietary Sucrose co-treated with the compound co-treated with Glucose co-treated with Herbicides] results in increased expression of ADAM32 mRNA (PMID 37567420)
- [lard co-treated with Cholesterol, Dietary co-treated with Dietary Sucrose co-treated with the compound co-treated with Glucose co-treated with Herbicides] results in decreased expression of ADAM7 mRNA (PMID 37567420)
- [lard co-treated with Cholesterol, Dietary co-treated with Dietary Sucrose co-treated with the compound co-treated with Glucose] results in increased expression of ADAM8 mRNA (PMID 37567420)
- [lard co-treated with Cholesterol, Dietary co-treated with Dietary Sucrose co-treated with the compound co-treated with Glucose] results in increased expression of ADGRA1 mRNA (PMID 37567420)
- [lard co-treated with Cholesterol, Dietary co-treated with Dietary Sucrose co-treated with the compound co-treated with Glucose] results in increased expression of ADGRB1 mRNA (PMID 37567420)
- Ethanol promotes the reaction [the compound results in increased expression of ADGRE1 protein] (PMID 26858005)
- the compound promotes the reaction [Ethanol results in increased expression of ADGRE1 mRNA] (PMID 26858005)
- the compound promotes the reaction [Ethanol results in increased expression of ADGRE1 protein] (PMID 26858005)
- [lard co-treated with Cholesterol, Dietary co-treated with Dietary Sucrose co-treated with the compound co-treated with Glucose] results in increased expression of ADGRE4 mRNA (PMID 37567420)
- [lard co-treated with Cholesterol, Dietary co-treated with Dietary Sucrose co-treated with the compound co-treated with Glucose co-treated with 2,4-Dichlorophenoxyacetic Acid] results in decreased expression of ADGRF4 mRNA (PMID 37567420)
- [lard co-treated with Cholesterol, Dietary co-treated with Dietary Sucrose co-treated with the compound co-treated with Glucose co-treated with Herbicides] results in increased expression of ADGRG4 mRNA (PMID 37567420)
- [lard co-treated with Cholesterol, Dietary co-treated with Dietary Sucrose co-treated with the compound co-treated with Glucose] results in increased expression of ADRB3 mRNA (PMID 37567420)
- [lard co-treated with Cholesterol, Dietary co-treated with Dietary Sucrose co-treated with the compound co-treated with Glucose co-treated with Herbicides] results in increased expression of AGBL4 mRNA (PMID 37567420)
- AHR protein results in increased susceptibility to [Dietary Fats co-treated with the compound] (PMID 29416063)
- [Dietary Fats co-treated with the compound] results in increased expression of AHR mRNA (PMID 29416063)
- NR0B2 protein inhibits the reaction [AHR protein results in increased susceptibility to [Dietary Fats co-treated with the compound]] (PMID 29416063)
- PEMT protein promotes the reaction [AHR protein results in increased susceptibility to [Dietary Fats co-treated with the compound]] (PMID 29416063)
- [lard co-treated with Cholesterol, Dietary co-treated with Dietary Sucrose co-treated with the compound co-treated with Glucose co-treated with Glyphosate] results in increased expression of AIF1 mRNA (PMID 37567420)
- [lard co-treated with Cholesterol, Dietary co-treated with Dietary Sucrose co-treated with the compound co-treated with Glucose co-treated with Herbicides] results in increased expression of AIRN mRNA (PMID 37567420)
- [lard co-treated with Cholesterol, Dietary co-treated with Dietary Sucrose co-treated with the compound co-treated with Glucose] results in decreased expression of AKR1C14 mRNA (PMID 37567420)
- [lard co-treated with Cholesterol, Dietary co-treated with Dietary Sucrose co-treated with the compound co-treated with Glucose] results in decreased expression of AKR1C18 mRNA (PMID 37567420)
- [lard co-treated with Cholesterol, Dietary co-treated with Dietary Sucrose co-treated with the compound co-treated with Glucose co-treated with Glyphosate] results in decreased expression of AKR1C6 mRNA (PMID 37567420)
- [lard co-treated with Cholesterol, Dietary co-treated with Dietary Sucrose co-treated with the compound co-treated with Glucose co-treated with 2,4-Dichlorophenoxyacetic Acid] results in increased expression of ALDH1L2 mRNA (PMID 37567420)
- [lard co-treated with Cholesterol, Dietary co-treated with Dietary Sucrose co-treated with the compound co-treated with Glucose co-treated with 2,4-Dichlorophenoxyacetic Acid] results in decreased expression of ALDH3B3 mRNA (PMID 37567420)
- [lard co-treated with Cholesterol, Dietary co-treated with Dietary Sucrose co-treated with the compound co-treated with Glucose co-treated with Herbicides] results in increased expression of ALDOA mRNA (PMID 37567420)
- FGF21 gene mutant form inhibits the reaction [the compound results in increased expression of ALDOB mRNA] (PMID 28123933)
- [lard co-treated with Cholesterol, Dietary co-treated with Dietary Sucrose co-treated with the compound co-treated with Glucose] results in decreased expression of ALK mRNA (PMID 37567420)
- [lard co-treated with Cholesterol, Dietary co-treated with Dietary Sucrose co-treated with the compound co-treated with Glucose co-treated with 2,4-Dichlorophenoxyacetic Acid] results in decreased expression of ALPK3 mRNA (PMID 37567420)
- [lard co-treated with Cholesterol, Dietary co-treated with Dietary Sucrose co-treated with the compound co-treated with Glucose] results in increased expression of AMER2 mRNA (PMID 37567420)
- [lard co-treated with Cholesterol, Dietary co-treated with Dietary Sucrose co-treated with the compound co-treated with Glucose] results in decreased expression of ANKS1B mRNA (PMID 37567420)
- [lard co-treated with Cholesterol, Dietary co-treated with Dietary Sucrose co-treated with the compound co-treated with Glucose co-treated with 2,4-Dichlorophenoxyacetic Acid] results in decreased expression of AOC1 mRNA (PMID 37567420)
- [lard co-treated with Cholesterol, Dietary co-treated with Dietary Sucrose co-treated with the compound co-treated with Glucose] results in increased expression of AOC1 mRNA (PMID 37567420)
- [the compound co-treated with Dietary Fats] results in increased expression of APAF1 mRNA (PMID 28916335)
- troxerutin inhibits the reaction [[the compound co-treated with Dietary Fats] results in increased expression of APAF1 mRNA] (PMID 28916335)
- [lard co-treated with Cholesterol, Dietary co-treated with Dietary Sucrose co-treated with the compound co-treated with Glucose co-treated with Herbicides] results in increased expression of APCS mRNA (PMID 37567420)
- Plant Preparations inhibits the reaction [the compound results in decreased expression of APOA1 protein] (PMID 27531227)
- [FGF21 gene mutant form results in increased susceptibility to the compound] which results in decreased expression of APOB mRNA (PMID 28123933)
- Plant Preparations inhibits the reaction [the compound results in increased expression of APOB protein] (PMID 27531227)
- [lard co-treated with Cholesterol, Dietary co-treated with Dietary Sucrose co-treated with the compound co-treated with Glucose] results in increased expression of APOE mRNA (PMID 37567420)
- [lard co-treated with Cholesterol, Dietary co-treated with Dietary Sucrose co-treated with the compound co-treated with Glucose] results in increased expression of APOL6 mRNA (PMID 37567420)
- [lard co-treated with Cholesterol, Dietary co-treated with Dietary Sucrose co-treated with the compound co-treated with Glucose co-treated with 2,4-Dichlorophenoxyacetic Acid] results in increased expression of APOL7E mRNA (PMID 37567420)
- [lard co-treated with Cholesterol, Dietary co-treated with Dietary Sucrose co-treated with the compound co-treated with Glucose] results in decreased expression of APOL7E mRNA (PMID 37567420)
- [lard co-treated with Cholesterol, Dietary co-treated with Dietary Sucrose co-treated with the compound co-treated with Glucose co-treated with Glyphosate] results in increased expression of APOL9A mRNA (PMID 37567420)
- [lard co-treated with Cholesterol, Dietary co-treated with Dietary Sucrose co-treated with the compound co-treated with Glucose co-treated with Glyphosate] results in increased expression of APOL9B mRNA (PMID 37567420)
- [lard co-treated with Cholesterol, Dietary co-treated with Dietary Sucrose co-treated with the compound co-treated with Glucose] results in increased expression of APOL9B mRNA (PMID 37567420)
- [lard co-treated with Cholesterol, Dietary co-treated with Dietary Sucrose co-treated with the compound co-treated with Glucose co-treated with Glyphosate] results in increased expression of APOO-PS mRNA (PMID 37567420)
- [lard co-treated with Cholesterol, Dietary co-treated with Dietary Sucrose co-treated with the compound co-treated with Glucose co-treated with Herbicides] results in decreased expression of AQP5 mRNA (PMID 37567420)
- [lard co-treated with Cholesterol, Dietary co-treated with Dietary Sucrose co-treated with the compound co-treated with Glucose] results in increased expression of AQP5 mRNA (PMID 37567420)
- [lard co-treated with Cholesterol, Dietary co-treated with Dietary Sucrose co-treated with the compound co-treated with Glucose co-treated with Herbicides] results in increased expression of AQP8 mRNA (PMID 37567420)
- [2,4-Dichlorophenoxyacetic Acid co-treated with Glyphosate co-treated with lard co-treated with Cholesterol co-treated with Glucose co-treated with Sucrose co-treated with the compound] results in decreased expression of AR protein (PMID 37615203)
- [lard co-treated with Cholesterol, Dietary co-treated with Dietary Sucrose co-treated with the compound co-treated with Glucose co-treated with Herbicides] results in increased expression of AREG mRNA (PMID 37567420)
- [lard co-treated with Cholesterol, Dietary co-treated with Dietary Sucrose co-treated with the compound co-treated with Glucose co-treated with Herbicides] results in increased expression of ARHGAP20OS mRNA (PMID 37567420)
- [lard co-treated with Cholesterol, Dietary co-treated with Dietary Sucrose co-treated with the compound co-treated with Glucose co-treated with 2,4-Dichlorophenoxyacetic Acid] results in decreased expression of ARHGAP33OS mRNA (PMID 37567420)
- [lard co-treated with Cholesterol, Dietary co-treated with Dietary Sucrose co-treated with the compound co-treated with Glucose] results in increased expression of ARHGAP33OS mRNA (PMID 37567420)
- [lard co-treated with Cholesterol, Dietary co-treated with Dietary Sucrose co-treated with the compound co-treated with Glucose co-treated with Herbicides] results in increased expression of ARL4AOS mRNA (PMID 37567420)
- [lard co-treated with Cholesterol, Dietary co-treated with Dietary Sucrose co-treated with the compound co-treated with Glucose co-treated with Glyphosate] results in increased expression of ARL5C mRNA (PMID 37567420)
- [lard co-treated with Cholesterol, Dietary co-treated with Dietary Sucrose co-treated with the compound co-treated with Glucose co-treated with Glyphosate] results in decreased expression of ARSJ mRNA (PMID 37567420)
- [lard co-treated with Cholesterol, Dietary co-treated with Dietary Sucrose co-treated with the compound co-treated with Glucose co-treated with 2,4-Dichlorophenoxyacetic Acid] results in increased expression of ART2B mRNA (PMID 37567420)
- [lard co-treated with Cholesterol, Dietary co-treated with Dietary Sucrose co-treated with the compound co-treated with Glucose] results in decreased expression of ASCL1 mRNA (PMID 37567420)
- [lard co-treated with Cholesterol, Dietary co-treated with Dietary Sucrose co-treated with the compound co-treated with Glucose co-treated with 2,4-Dichlorophenoxyacetic Acid] results in decreased expression of ASPG mRNA (PMID 37567420)
- [lard co-treated with Cholesterol, Dietary co-treated with Dietary Sucrose co-treated with the compound co-treated with Glucose co-treated with Herbicides] results in increased expression of ASPN mRNA (PMID 37567420)
- [lard co-treated with Cholesterol, Dietary co-treated with Dietary Sucrose co-treated with the compound co-treated with Glucose] results in increased expression of ATF3 mRNA (PMID 37567420)
- [the compound co-treated with Dietary Fats] results in decreased expression of ATP2A2 mRNA (PMID 28916335)
- troxerutin inhibits the reaction [[the compound co-treated with Dietary Fats] results in decreased expression of ATP2A2 mRNA] (PMID 28916335)
- [lard co-treated with Cholesterol, Dietary co-treated with Dietary Sucrose co-treated with the compound co-treated with Glucose co-treated with Glyphosate] results in increased expression of B2M mRNA (PMID 37567420)
- [lard co-treated with Cholesterol, Dietary co-treated with Dietary Sucrose co-treated with the compound co-treated with Glucose] results in decreased expression of B3GNT6 mRNA (PMID 37567420)
- [lard co-treated with Cholesterol, Dietary co-treated with Dietary Sucrose co-treated with the compound co-treated with Glucose] results in decreased expression of B4GALNT4 mRNA (PMID 37567420)
- [lard co-treated with Cholesterol, Dietary co-treated with Dietary Sucrose co-treated with the compound co-treated with Glucose co-treated with Herbicides] results in increased expression of B9D1OS mRNA (PMID 37567420)
- [lard co-treated with Cholesterol, Dietary co-treated with Dietary Sucrose co-treated with the compound co-treated with Glucose co-treated with Herbicides] results in increased expression of BARX2 mRNA (PMID 37567420)
- [lard co-treated with Cholesterol, Dietary co-treated with Dietary Sucrose co-treated with the compound co-treated with Glucose co-treated with Glyphosate] results in increased expression of BATF2 mRNA (PMID 37567420)
- [Dietary Fats co-treated with Cholesterol, Dietary co-treated with Dietary Sucrose co-treated with the compound co-treated with Ethanol] results in increased expression of BAX protein (PMID 37271273)
- [the compound co-treated with Dietary Fats] results in increased expression of BAX mRNA (PMID 28916335)
- [the compound co-treated with Dietary Fats] results in increased expression of BAX protein (PMID 28916335)
- Plant Preparations inhibits the reaction [the compound results in increased expression of BAX protein] (PMID 27531227)
- troxerutin inhibits the reaction [[the compound co-treated with Dietary Fats] results in increased expression of BAX mRNA] (PMID 28916335)
- troxerutin inhibits the reaction [[the compound co-treated with Dietary Fats] results in increased expression of BAX protein] (PMID 28916335)
- [lard co-treated with Cholesterol, Dietary co-treated with Dietary Sucrose co-treated with the compound co-treated with Glucose] results in decreased expression of BCAS3OS1 mRNA (PMID 37567420)
- [lard co-treated with Cholesterol, Dietary co-treated with Dietary Sucrose co-treated with the compound co-treated with Glucose co-treated with Glyphosate] results in decreased expression of BCL11A mRNA (PMID 37567420)
- [the compound co-treated with Dietary Fats] results in decreased expression of BCL2 mRNA (PMID 28916335)
- [the compound co-treated with Dietary Fats] results in decreased expression of BCL2 protein (PMID 28916335)
- troxerutin inhibits the reaction [[the compound co-treated with Dietary Fats] results in decreased expression of BCL2 mRNA] (PMID 28916335)
- troxerutin inhibits the reaction [[the compound co-treated with Dietary Fats] results in decreased expression of BCL2 protein] (PMID 28916335)
- [lard co-treated with Cholesterol, Dietary co-treated with Dietary Sucrose co-treated with the compound co-treated with Glucose co-treated with Glyphosate] results in increased expression of BCL2A1D mRNA (PMID 37567420)
- [lard co-treated with Cholesterol, Dietary co-treated with Dietary Sucrose co-treated with the compound co-treated with Glucose co-treated with Herbicides] results in increased expression of BCO1 mRNA (PMID 37567420)
- [lard co-treated with Cholesterol, Dietary co-treated with Dietary Sucrose co-treated with the compound co-treated with Glucose co-treated with Herbicides] results in decreased expression of BEGAIN mRNA (PMID 37567420)
- [lard co-treated with Cholesterol, Dietary co-treated with Dietary Sucrose co-treated with the compound co-treated with Glucose] results in increased expression of BHMT mRNA (PMID 37567420)
- [lard co-treated with Cholesterol, Dietary co-treated with Dietary Sucrose co-treated with the compound co-treated with Glucose co-treated with Glyphosate] results in increased expression of BMPER mRNA (PMID 37567420)
- [lard co-treated with Cholesterol, Dietary co-treated with Dietary Sucrose co-treated with the compound co-treated with Glucose co-treated with Glyphosate] results in increased expression of BST2 mRNA (PMID 37567420)
- [lard co-treated with Cholesterol, Dietary co-treated with Dietary Sucrose co-treated with the compound co-treated with Glucose] results in increased expression of BTBD17 mRNA (PMID 37567420)
- [lard co-treated with Cholesterol, Dietary co-treated with Dietary Sucrose co-treated with the compound co-treated with Glucose co-treated with Herbicides] results in decreased expression of C3 mRNA (PMID 37567420)
- [lard co-treated with Cholesterol, Dietary co-treated with Dietary Sucrose co-treated with the compound co-treated with Glucose] results in increased expression of C3 mRNA (PMID 37567420)
- [lard co-treated with Cholesterol, Dietary co-treated with Dietary Sucrose co-treated with the compound co-treated with Glucose co-treated with Glyphosate] results in increased expression of C4B mRNA (PMID 37567420)
- [lard co-treated with Cholesterol, Dietary co-treated with Dietary Sucrose co-treated with the compound co-treated with Glucose] results in increased expression of C5AR1 mRNA (PMID 37567420)
- [lard co-treated with Cholesterol, Dietary co-treated with Dietary Sucrose co-treated with the compound co-treated with Glucose co-treated with Glyphosate] results in decreased expression of CABP4 mRNA (PMID 37567420)
- [lard co-treated with Cholesterol, Dietary co-treated with Dietary Sucrose co-treated with the compound co-treated with Glucose co-treated with 2,4-Dichlorophenoxyacetic Acid] results in increased expression of CACNA1S mRNA (PMID 37567420)
- [lard co-treated with Cholesterol, Dietary co-treated with Dietary Sucrose co-treated with the compound co-treated with Glucose] results in increased expression of CALCA mRNA (PMID 37567420)
- [lard co-treated with Cholesterol, Dietary co-treated with Dietary Sucrose co-treated with the compound co-treated with Glucose co-treated with Herbicides] results in decreased expression of CAR15 mRNA (PMID 37567420)
- [lard co-treated with Cholesterol, Dietary co-treated with Dietary Sucrose co-treated with the compound co-treated with Glucose co-treated with Herbicides] results in increased expression of CAR3 mRNA (PMID 37567420)
- [the compound co-treated with Dietary Fats] results in increased expression of CASP3 mRNA (PMID 28916335)
- [the compound co-treated with Dietary Fats] results in increased expression of CASP3 protein (PMID 28916335)
- troxerutin inhibits the reaction [[the compound co-treated with Dietary Fats] results in increased expression of CASP3 mRNA] (PMID 28916335)
- troxerutin inhibits the reaction [[the compound co-treated with Dietary Fats] results in increased expression of CASP3 protein] (PMID 28916335)
- [the compound co-treated with Dietary Fats] results in increased expression of CASP9 mRNA (PMID 28916335)
- [the compound co-treated with Dietary Fats] results in increased expression of CASP9 protein (PMID 28916335)
- troxerutin inhibits the reaction [[the compound co-treated with Dietary Fats] results in increased expression of CASP9 mRNA] (PMID 28916335)
- troxerutin inhibits the reaction [[the compound co-treated with Dietary Fats] results in increased expression of CASP9 protein] (PMID 28916335)
- [Dietary Fats co-treated with Cholesterol, Dietary co-treated with Dietary Sucrose co-treated with the compound co-treated with Ethanol] results in decreased expression of CAT protein (PMID 37271273)
- [Dietary Fats co-treated with Cholesterol, Dietary co-treated with Dietary Sucrose co-treated with the compound] results in decreased expression of CAT protein (PMID 37271273)
- [the compound co-treated with Dietary Fats] results in decreased activity of CAT protein (PMID 28916335)
- troxerutin inhibits the reaction [[the compound co-treated with Dietary Fats] results in decreased activity of CAT protein] (PMID 28916335)
- [lard co-treated with Cholesterol, Dietary co-treated with Dietary Sucrose co-treated with the compound co-treated with Glucose] results in decreased expression of CCDC169 mRNA (PMID 37567420)
- [lard co-treated with Cholesterol, Dietary co-treated with Dietary Sucrose co-treated with the compound co-treated with Glucose co-treated with Glyphosate] results in decreased expression of CCDC190 mRNA (PMID 37567420)
- [Dietary Fats co-treated with the compound] results in increased expression of CCL2 protein (PMID 26824242)
- [FGF21 gene mutant form results in increased susceptibility to the compound] which results in increased expression of CCL2 mRNA (PMID 28123933)
- [the compound co-treated with Ethanol] results in increased expression of CCL2 mRNA (PMID 26858005)
- [lard co-treated with Cholesterol, Dietary co-treated with Dietary Sucrose co-treated with the compound co-treated with Glucose co-treated with Glyphosate] results in increased expression of CCL2 mRNA (PMID 37567420)
- [lard co-treated with Cholesterol, Dietary co-treated with Dietary Sucrose co-treated with the compound co-treated with Glucose] results in increased expression of CCL2 mRNA (PMID 37567420)
- sarpogrelate inhibits the reaction [[Dietary Fats co-treated with the compound] results in increased expression of CCL2 protein] (PMID 26824242)
- [lard co-treated with Cholesterol, Dietary co-treated with Dietary Sucrose co-treated with the compound co-treated with Glucose] results in decreased expression of CCL28 mRNA (PMID 37567420)
- [FGF21 gene mutant form results in increased susceptibility to the compound] which results in increased expression of CCL3 mRNA (PMID 28123933)
- [lard co-treated with Cholesterol, Dietary co-treated with Dietary Sucrose co-treated with the compound co-treated with Glucose] results in increased expression of CCL7 mRNA (PMID 37567420)
- [lard co-treated with Cholesterol, Dietary co-treated with Dietary Sucrose co-treated with the compound co-treated with Glucose] results in increased expression of CCL9 mRNA (PMID 37567420)
- [lard co-treated with Cholesterol, Dietary co-treated with Dietary Sucrose co-treated with the compound co-treated with Glucose co-treated with Glyphosate] results in increased expression of CCNB1 mRNA (PMID 37567420)

Compound: Fructose (MeSH D005632)
